Regulated entity: RNF168
Type: protein
Organism: Homo sapiens
Identifier: Q8IYW5
Protein name: E3 ubiquitin-protein ligase RNF168

Curated causal relations that act on it:
- DGCR8 (Microprocessor complex subunit DGCR8) up-regulates the activity of RNF168 by binding.
  Evidence (PMID 34188037; Homo sapiens, HEK-293T cell): Specifically, radiation-induced ATM-dependent phosphorylation of DGCR8 at serine 677 facilitates USP51 to bind, deubiquitinate, and stabilize DGCR8, which leads to the recruitment of DGCR8 and DGCR8's binding partner RNF168 to MDC1 and RNF8 at DSBs.
- H2AC11 (Histone H2A type 1) up-regulates RNF168 by binding.
  Evidence (PMID 19203578; Homo sapiens): Rnf168 is recruited to sites of dna damage by binding to ubiquitylated histone h2a.
- Histone H2B (protein family: H2BE1, H2BC12, H2BC11, H2BW2, H2BC17, H2BC3, H2BS1, H2BC5, H2BC4, H2BC21, H2BC18, H2BC20P, H2BW1, H2BU1, H2BC9, H2BC1, H2BC15, H2BC14, H2BC13) up-regulates RNF168 by binding.
  Evidence (PMID 19203578; Homo sapiens): Rnf168 is recruited to sites of dna damage by binding to ubiquitylated histone h2a.
- Ub:E2 (complex: E2 conjugating enzyme, Ubiquitin) up-regulates the activity of RNF168 by ubiquitination.
  Evidence (PMID 34199813; Homo sapiens): The ubiquitination process is mediated sequentially by three classes of enzymes consisting of a Ub-activating enzyme E1, a Ub-conjugating enzyme E2, and a Ub ligase E3. Ub is first activated by E1 in an adenosine 5′-triphosphate (ATP)-dependent manner t
- L3MBTL2 (Lethal(3)malignant brain tumor-like protein 2) down-regulates the quantity of RNF168 by binding.
  Evidence (PMID 31225475; Homo sapiens): L3MBTL2 links RNF8 and RNF168 in the DNA double strand break response. The protein kinase ATM phosphorylates L3MBTL2, which recruits it to the DNA lesion by promoting the interaction between MDC1 and L3MBTL2. L3MBTL2 is subsequently ubiquitinated by RNF8, which acts as a docking site for RNF168, thereby recruiting the ubiquitin ligase to the damage site. RNF168, in turn, ubiquitinates H2A-type histones to amplify the DNA damage response and recruit downstream DNA repair proteins for proper DSB signaling.
- TRIP12 (E3 ubiquitin-protein ligase TRIP12) down-regulates the activity of RNF168 by ubiquitination.
  Evidence (PMID 22884692; Homo sapiens, U2-OS cell): Here, we show that TRIP12 and UBR5, two HECT domain ubiquitin E3 ligases, control accumulation of RNF168, a rate-limiting component of a pathway that ubiquitylates histones after DNA breakage. We find that RNF168 can be saturated by increasing amounts of DSBs. Depletion of TRIP12 and UBR5 allows accumulation of RNF168 to supraphysiological levels, followed by massive spreading of ubiquitin conjugates and hyperaccumulation of ubiquitin-regulated genome caretakers such as 53BP1 and BRCA1.
- UBR5 (E3 ubiquitin-protein ligase UBR5) down-regulates the quantity of RNF168 by ubiquitination.
  Evidence (PMID 22884692; Homo sapiens, U2-OS cell): Here, we show that TRIP12 and UBR5, two HECT domain ubiquitin E3 ligases, control accumulation of RNF168, a rate-limiting component of a pathway that ubiquitylates histones after DNA breakage. We find that RNF168 can be saturated by increasing amounts of DSBs. Depletion of TRIP12 and UBR5 allows accumulation of RNF168 to supraphysiological levels, followed by massive spreading of ubiquitin conjugates and hyperaccumulation of ubiquitin-regulated genome caretakers such as 53BP1 and BRCA1.